MYOCD (myocardin)
Homo sapiens, TRRUST v2

Content: regulatory links found by sentence-based text mining and checked by hand

Activated targets (1):
- ACTG2 (actin gamma 2, smooth muscle): PMID 19797053
